serine/threonine-protein kinase SIK2
KEGG ortholog K16311
Symbol: SIK2
EC: 2.7.11.1

[Pathways]
Glucagon signaling pathway (map04922)

[Functional classification]
KEGG Orthology (KO) > Brite Hierarchies > Protein families: metabolism > Protein kinases
KEGG Orthology (KO) > Brite Hierarchies > Protein families: genetic information processing > Chromosome and associated proteins
Enzymes > 2. Transferases > 2.7  Transferring phosphorus-containing groups > 2.7.11  Protein-serine/threonine kinases > 2.7.11.1  non-specific serine/threonine protein kinase
Protein kinases > Serine/threonine kinases: CAMK group > CAMKL family
Chromosome and associated proteins > Eukaryotic type > Centrosome formation proteins > Kinases and associated factors

[Genes in model organisms]
Homo sapiens (human): SIK2
Mus musculus (house mouse): Sik2
Drosophila melanogaster (fruit fly): Sik2
Rattus norvegicus (rat): Sik2
Danio rerio (zebrafish): sik2b

[References]
Horike N et al. Adipose-specific expression, phosphorylation of Ser794 in insulin receptor substrate-1, and activation in diabetic animals of salt-inducible kinase-2. J Biol Chem 278:18440-7 (2003) doi:10.1074/jbc.M211770200
